Schematic model for MMP3 regulation of BBB permeability
Increase in Blood-Brain Barrier (BBB) Permeability Is Regulated by MMP3 via the ERK Signaling Pathway. Qin Zhang, et al. Oxid Med Cell Longev. 2021;2021:6655122. PMC8026308, F8

Schematic model for MMP3 regulation of BBB permeability. MMP3 is produced by BMVECs in response to external factors and phosphorylates ERK, which subsequently disrupts tight junctions between adjacent ECs, thereby increasing BBB permeability. BBB integrity can be preserved via ERK inhibition or by blocking MMP3 activity with NNGH.

Text mining of the figure suggests these Homo sapiens genes: MMP3, MAPK3, MAPK1
